PIGL, phosphatidylinositol glycan anchor biosynthesis, class L (Macaca mulatta)

Lipid-related gene in the LIPID MAPS Proteome Database (LMP014548). Gene ID 696605.

Alternate names: phosphatidylinositol glycan anchor biosynthesis, class L;
Map Location: chromosome:16